L-isoleucine biosynthesis in Escherichia coli O139:H28 (strain E24377A / ETEC)

Class: Amino-acid biosynthesis

Sub-pathway: L-isoleucine from 2-oxobutanoate
Step 2 of 4: Ketol-acid reductoisomerase (NADP(+)), gene ilvC (EcE24377A_4285), UniProt A7ZTX6, EC 1.1.1.86
  (2R)-2,3-dihydroxy-3-methylbutanoate + NADP(+) = (2S)-2-acetolactate + NADPH + H(+) [RHEA:22068]
  (2R,3R)-2,3-dihydroxy-3-methylpentanoate + NADP(+) = (S)-2-ethyl-2-hydroxy-3-oxobutanoate + NADPH + H(+) [RHEA:13493]
  Cofactors: Mg(2+)
  Evidence for the pathway: by sequence model
Step 3 of 4: Dihydroxy-acid dehydratase, gene ilvD (EcE24377A_4282), UniProt A7ZTX3, EC 4.2.1.9
  (2R)-2,3-dihydroxy-3-methylbutanoate => 3-methyl-2-oxobutanoate + H2O [RHEA:24809]
  (2R,3R)-2,3-dihydroxy-3-methylpentanoate => (S)-3-methyl-2-oxopentanoate + H2O [RHEA:27694]
  Cofactors: [2Fe-2S] cluster, Mg(2+)
  Evidence for the pathway: by sequence model
